# uncharacterized protein
KEGG ortholog K05937

Genes in model organisms:
* Bacillus subtilis subsp. subtilis 168: ydhG
